Relations of Homo sapiens carbamoyl phosphate(2-) in HumanCyc, through Pathway Commons
These relations were computed from reaction records, so a cited paper may support only one of the underlying steps.

carbamoyl phosphate(2-) is produced from ammonia; carbamate.
carbamoyl phosphate(2-) is used to produce cyanate.